Pathway figure: Phosphoinositide-signaling pathway at the plasma membrane (PM)
Paper: Regulation of Cell Wall Biogenesis in Saccharomyces cerevisiae: The Cell Wall Integrity Signaling Pathway. David E. Levin. Genetics. 2011 Dec;189(4):1145-1175. PMC3241422, F4
Candidate Homo sapiens genes, from OCR of the figure and alias matching: TPP1, CDKL1, CDKL2, CDKL3, CDKL4, CDKL5, CDK3, CDK4, CDK5, CDK6, CDK7, CDK8, CDK9, CDK10, CDK11A, CDK11B, CDK12, CDK13, CDK14, CDK15, CDK16, CDK17, CDK18, CDK19, CDK20, CDK1, CDK2, CDC5L, ROM1, EXOC1, GNAS, GNAL, CASR, CXADR, PRKAR1A, SPG7, NR1I3, TRIM13, CXADRP1

Caption: The phosphoinositide-signaling pathway at the plasma membrane (PM). The sequential action of Stt4 and Mss4 at the cell surface generates PI(4,5)P2 (PIP2), which recruits Rho1-GEFs to the PM through their PH domains for interaction with the cytoplasmic tails of the cell-surface sensors.
